MNXR172131: alcohol dehydrogenase (nicotinoprotein)

Reaction: 4-(hydroxylamino)-N,N-dimethylaniline (MNXM2616) + benzaldehyde (MNXM371) = N,N-dimethyl-4-nitrosoaniline (MNXM2697) + butan-1-ol (MNXM3230)
Not balanced or not checked.
EC numbers: 1.1.99.36 (alcohol dehydrogenase (nicotinoprotein))

The same reaction in each source database:
- SABIO-RK 14241: 1-Butanol + N,N-Dimethyl-4-nitrosoaniline = Benzaldehyde + 4-(Hydroxylamino)-N,N-dimethylaniline
